# CRISPR-associated protein Csy1
KEGG ortholog K19127
Symbol: csy1
